# Chaperone protein HscA (hscA, b2526, UniProt P0A6Z1)

Organism: Escherichia coli K-12 MG1655
General function: protein folding
Specific function: Chaperone involved in the maturation of iron-sulfur cluster-containing proteins. Has a low intrinsic ATPase activity which is markedly stimulated by HscB. Involved in the maturation of IscU.

## Gene Ontology
Function: ADP binding; ATP binding; ATPase activity; cellular response to cold; iron-sulfur cluster assembly; protein folding